# S100A10
Organism: Homo sapiens
Protein name: Protein S100-A10

Receptors in cell-cell communication lists:
- CFTR (Cystic fibrosis transmembrane conductance regulator): listed by CellTalkDB, ConnectomeDB2025, LIANA consensus, NicheNet v2; inferred from the human pair; PMID 19847291
- HTR1B (5-hydroxytryptamine receptor 1B): listed by Cellinker (via LIANA), ConnectomeDB2025, LIANA consensus, NicheNet v2; inferred from the human pair; PMID 19211900
- TRPV6 (Transient receptor potential cation channel subfamily V member 6): listed by CellTalkDB, LIANA consensus, NicheNet v2; PMID 18187190
- HTR1D (5-hydroxytryptamine receptor 1D): listed by ConnectomeDB2025; inferred from the human pair; PMID 19211900
- HTR4 (5-hydroxytryptamine receptor 4): listed by ConnectomeDB2025; inferred from the human pair; PMID 19211900
- TRPV5 (Transient receptor potential cation channel subfamily V member 5): listed by NicheNet v2